# ING5 complex (ING5, JADE1, KAT7, MEAF6)

Organism: Homo sapiens
Source: CORUM
Cell line: HeLa S3 cells
Purification: far western blotting; mass spectrometry studies of complexes
Reference: PMID 16387653

Members of the ING family of tumor suppressors regulatecell cycle progression, apoptosis, and DNA repair. HBO1-ING5 association is independent of MOZ/MORF and is responsible for the H4-specific HAT activity in purified ING5.

Subunits (4):
- KAT7 (lysine acetyltransferase 7): Histone acetyltransferase KAT7
- JADE1 (jade family PHD finger 1): Protein Jade-1
- MEAF6 (MYST/Esa1 associated factor 6): Chromatin modification-related protein MEAF6
- ING5 (inhibitor of growth family member 5): Inhibitor of growth protein 5

Synonyms: ING5 complex (ING5, PHF17, HBO1, C1orf149)
Functions: mitotic cell cycle; apoptotic process; regulation of cell cycle
